Metagenomic and whole transcriptome association analysis
Multi-Omics Insights into the Relationship Between Intestinal Microbiota and Abdominal Fat Deposition in Meat Ducks. Zhixiu Wang, et al. Animals (Basel). 2025 Dec;15(23). PMC12691082, F8

Metagenomic and whole transcriptome association analysis. Circles represent intestinal microorganisms; diamonds represent metabolic pathways; triangles represent genes; arrows represent lncRNAs. The darker the color, the stronger the correlation

Text mining of the figure suggests these Homo sapiens genes: ACER2, FKBP5, FAM89A, PLIN3, FKBP6, ZBTB16, ACSBG2, DGAT2, FGF2, FOXN3, PDK4, FGFR2, HIPK3, LIFR, AGTR2, PNPLA2, PRELP
